# Anti-adapter protein IraD (iraD, b4326, UniProt P39375)

Organism: Escherichia coli K-12 MG1655
General function: positive regulation of transcription, DNA-templated
Specific function: Inhibits RpoS proteolysis by regulating RssB activity, thereby increasing the stability of the sigma stress factor RpoS during oxidative stress. Its effect on RpoS stability is due to its interaction with RssB, which probably blocks the interaction of RssB with RpoS, and the consequent delivery of the RssB-RpoS complex to the ClpXP protein degradation pathway.

## Gene Ontology
Function: anti-sigma factor antagonist activity; cellular response to DNA damage stimulus; cytoplasm; negative regulation of protein catabolic process; positive regulation of transcription, DNA-templated